Loxapine
Homo sapiens, Comparative Toxicogenomics Database, MeSH D008152

Loxapine results in decreased activity of protein:
- KCNH2 (PMID 28551711)

Interactions in context:
- CYP1A2 results in increased metabolism of Loxapine (PMID 21826677)
- CYP2D6 results in increased metabolism of Loxapine (PMID 21826677)
- CYP3A4 results in increased metabolism of Loxapine (PMID 21826677)
